MNXR158635: Acetyl Coenzyme A C-Acyltransferase

Reaction: acetyl-CoA (MNXM1104266) + tridecanoyl-CoA(4-) (MNXM1106158) = CoA (MNXM727276) + 3-Oxopentadecanoyl Coenzyme A (MNXM744554)
Mass and charge balanced.
Compounds:
- acetyl-CoA (MNXM1104266; chebi:57288), C23H34N7O17P3S, charge -4, SMILES CC(=O)SCCNC(=O)CCNC(=O)[C@H](O)C(C)(C)COP(=O)([O-])OP(=O)([O-])OC[C@H]1O[C@@H](N2C=NC3=C2N=CN=C3N)[C@H](O)[C@@H]1OP(=O)([O-])[O-]
- tridecanoyl-CoA(4-) (MNXM1106158; chebi:84061), C34H56N7O17P3S, charge -4, SMILES CCCCCCCCCCCCC(=O)SCCNC(=O)CCNC(=O)[C@H](O)C(C)(C)COP(=O)([O-])OP(=O)([O-])OC[C@H]1O[C@@H](N2C=NC3=C2N=CN=C3N)[C@H](O)[C@@H]1OP(=O)([O-])[O-]
- CoA (MNXM727276; chebi:57287), C21H32N7O16P3S, charge -4, SMILES CC(C)(COP(=O)([O-])OP(=O)([O-])OC[C@H]1O[C@@H](N2C=NC3=C2N=CN=C3N)[C@H](O)[C@@H]1OP(=O)([O-])[O-])[C@@H](O)C(=O)NCCC(=O)NCCS
- 3-Oxopentadecanoyl Coenzyme A (MNXM744554; biggM:M00897), C36H58N7O18P3S, charge -4, SMILES CCCCCCCCCCCCC(=O)CC(=O)SCCNC(=O)CCNC(=O)[C@H](O)C(C)(C)COP(=O)([O-])OP(=O)([O-])OC[C@H]1O[C@@H](N2C=NC3=C(N)N=CN=C32)[C@H](O)[C@@H]1OP(=O)([O-])[O-]

The same reaction in each source database:
- BiGG HMR_3185 (Acetyl Coenzyme A C-Acyltransferase): Acetyl-CoA + Tridecanoyl Coenzyme A = Coenzyme A + 3-Oxopentadecanoyl Coenzyme A
- VMH HMR_3185: Coenzyme A + 3-Oxopentadecanoyl Coenzyme A => Acetyl-CoA + Tridecanoyl-CoA
